One subsystem of iECOK1_1307, a genome-scale metabolic model of Escherichia coli IHE3034: 3 reactions and 3 genes.

1. Glutathione peridoxase, EC 1.11.1.9
   2 Reduced glutathione + Hydrogen peroxide → Oxidized glutathione + 2 H2O  (cytosol)
   Genes: btuE

2. O-acetyl-L-serine sulfhydrylase, EC 2.5.1.47
   O-Acetyl-L-serine + Thiosulfate → Acetate + S-Sulfo-L-cysteine  (cytosol)
   Genes: cysM

3. Agmatine/putrescine antiporter (periplasm)
   Agmatine [periplasm] + Putrescine [cytosol] ⇌ Agmatine [cytosol] + Putrescine [periplasm]
   Genes: pheP

Genes: btuE, cysM, pheP

Subsystem: Exchange